HSD17B1
Organism: Homo sapiens

Complexes listed under this subunit:
Estradiol_byHSD17B1: HSD17B1 x2 [CellChatDB, CellPhoneDB, PDB; PDB:1fdv, PDB:6cgc, PDB:1equ, PDB:1fdu, PDB:7x3z, PDB:6cge, PDB:6mnc, PDB:6dtp]